Pathway figure: Supplemental Nicotinic Acid Elevates NAD+ Precursors in the Follicular Fluid of Mares
Paper: Supplemental Nicotinic Acid Elevates NAD+ Precursors in the Follicular Fluid of Mares. Charley-Lea Pollard, et al. Animals (Basel). 2022 Jun;12(11):1383. PMC9179367, F1
Candidate Homo sapiens genes, from OCR of the figure and alias matching: NAMPT, SLC5A8, NAPRT

Caption: Two NAD+biosynthetic pathways in the cell. NA enters the cell via facilitated diffusion through solute carrier proteins where it is converted to NaMN via NaPRT. NMNAT then converts NaMN to NaAD before it is converted to NAD+ via NADS. Sirtuin proteins and PARPs consume NAD+, which releases NAM. NAMPT then converts NAM to NMN, which is then recycled back into NAD+ by NMNAT. NaR and NR enter the cell through nucleoside transporter proteins where they feed into the Preiss–Handler and salvage pathways, respectively. The two NAD+ pathways are highlighted in their respective boxes. The metabolites examined in this study are represented in green, and NAD+ is the end product of each pathway, represented in red. NA—nicotinic acid, NaMN—nicotinic acid mononucleotide, NaAD—nicotinic acid adenine dinucleotide, NAD—nicotinamide adenine dinucleotide, NAM—nicotinamide, NMN—nicotinamide mononucleotide, NR—nicotinamide riboside, NaR—nicotinic acid riboside, PARPs—poly-ADP-ribose polymerases, NRK1/2—nicotinamide riboside kinase1/2, NaPRT—nicotinic acid phosphoribosyltransferase, NMNAT—nicotinamide mononucleotide adenylyltransferase, NADS—NAD synthase, NAMPT—nicotinamide phosphoribosyltransferase.
